Ortholog: putative phosphohexomutase / phosphatase
KEGG ortholog K20439
Symbol: salP

Reactions catalysed
1-epi-Valienol 7-phosphate <=> 1-epi-Valienol 1-phosphate (R11249)

Pathways
Acarbose and validamycin biosynthesis (map00525)
Biosynthesis of secondary metabolites (map01110)

Cross-references
COG: COG0637
